Transcription factor: HOXB1 (homeobox B1)
Species: Homo sapiens
Database: CollecTRI
Content: signed transcription factor to target gene interactions collected from curated and text-mined resources

Activated targets (4):
- OTX2 (orthodenticle homeobox 2): ExTRI, SIGNOR; PMID 9556594
- GATA2 (GATA binding protein 2): GEREDB; PMID 10556076
- HOXB1 (homeobox B1): ExTRI, Pavlidis2021; PMID 10381567, 9218805
- GATA3 (GATA binding protein 3): GEREDB; PMID 10556076

Repressed targets (2):
- PBX1 (PBX homeobox 1): ExTRI, NTNU curated; PMID 17131398
- TCF4 (transcription factor 4): TRRUST; PMID 15126340

Targets with no sign in the literature, counted as activated by default (5):
- HOXA2 (homeobox A2): ExTRI; PMID 17113575
- CRABP1 (cellular retinoic acid binding protein 1): ExTRI; PMID 21637844
- HOXB2 (homeobox B2): GEREDB; PMID 9242495
- HOXA1 (homeobox A1): ExTRI; PMID 16890163
- CD1A (CD1a molecule): ExTRI; PMID 10373562
